Pathway figure: Oestrogen, melatonin and NPY on obesity and bone
Paper: Role of sirtuins in obesity and osteoporosis: molecular mechanisms and therapeutic targets. Yikuan Du, et al. Cell Commun Signal. 2025;23(NA). PMC11724515, F5
Text mining of the figure suggests these Homo sapiens genes: LEPR, SIRT3, SOST, SIRT1, SIRT6, FAS, NPY, RUNX2, CTNNB1, NLRP3, JUNB, TEAD1

Caption: Effects of oestrogen, melatonin and NPY on obesity and bone. Oestrogen: E2 inhibits VMH AMPK signaling and increases BAT lipolysis and thermogenesis. Oestrogen promotes LEPR expression and increases leptin sensitivity. Oestrogen inhibits HIF-1α signaling activation, inhibits RANKL production, and improves bone loss. SIRT6-mediated stability of ERα is impaired, transcription of Fas ligands is inhibited, and osteoclast numbers are increased. Melatonin: Melatonin activates SIRT1, upregulates RUNX2 to promote osteogenic differentiation, and down-regulates PPARγ to inhibit adipogenic differentiation. It improves OP by inhibiting NLRP3 through Wnt/β-catenin pathway. NPY: NPY inhibits SIRT1, hyperacetylated PPARγ, and exacerbated fat accumulation. NPY decreased the expression of Tead1 and Junb by inhibiting cAMP/PKA/CREB signaling through Y1R, which inhibited osteogenic differentiation and promoted adipogenic differentiation of BMSCs. Abbreviation: E2, Estradiol; LEPR, leptin receptor; ERα, estrogen-related receptor; NPY, Neuropeptide Y
